Recon 2: Transport, extracellular (part 8 of 11)
Organism: Homo sapiens
1550 reactions and 255 genes.

- Bicarbonate [cytosol] + leukotriene C4(2-) [extracellular space] + S-glutathionyl-2-4-dinitrobenzene [cytosol] → Bicarbonate [extracellular space] + leukotriene C4(2-) [cytosol] + S-glutathionyl-2-4-dinitrobenzene [extracellular space]. Resistance-Nodulation-Cell Division (RND) TCDB:2.A.60.1.5, encoded by SLCO1B1. PMID 11076396, 14579113. Closed in the default model.
- Bicarbonate [cytosol] + leukotriene C4(2-) [extracellular space] + S-glutathionyl-ethacrynic-acid [cytosol] → Bicarbonate [extracellular space] + leukotriene C4(2-) [cytosol] + S-glutathionyl-ethacrynic-acid [extracellular space]. Resistance-Nodulation-Cell Division (RND) TCDB:2.A.60.1.5, encoded by SLCO1B1. PMID 11076396, 14579113. Closed in the default model.
- Bicarbonate [cytosol] + estrone 3-sulfate(1-) [extracellular space] + glutathionyl-leuc4 [cytosol] → Bicarbonate [extracellular space] + estrone 3-sulfate(1-) [cytosol] + glutathionyl-leuc4 [extracellular space]. Resistance-Nodulation-Cell Division (RND) TCDB:2.A.60.1.5, encoded by SLCO1B1. PMID 11076396, 14579113. Closed in the default model.
- Bicarbonate [cytosol] + estrone 3-sulfate(1-) [extracellular space] + S-glutathionyl-2-4-dinitrobenzene [cytosol] → Bicarbonate [extracellular space] + estrone 3-sulfate(1-) [cytosol] + S-glutathionyl-2-4-dinitrobenzene [extracellular space]. Resistance-Nodulation-Cell Division (RND) TCDB:2.A.60.1.5, encoded by SLCO1B1. PMID 11076396, 14579113. Closed in the default model.
- prostaglandin I2(1-) [extracellular space] ⇌ prostaglandin I2(1-) [cytosol]. Organic anion transporter 5 Utilized transport, encoded by SLC22A10. PMID 11023036, 12739169, 12856180, 12883891, 1554704, 18021224, 4553030, 793184, 8725559, 8781017.
- prostaglandin H2(1-) [extracellular space] ⇌ prostaglandin H2(1-) [cytosol]. Organic anion transporter 5 Utilized transport, encoded by SLC22A10. PMID 11023036, 12739169, 12856180, 12883891, 1554704, 18021224, 4553030, 793184, 8725559, 8781017.
- prostaglandin F2alpha(1-) [extracellular space] ⇌ prostaglandin F2alpha(1-) [cytosol]. prostaglandin uniport, encoded by (SLC22A2) or (SLC22A2) or (SLC22A1). PMID 12827517, 12883891, 9187257. electrogenic, Na indepdendent & rev NJ
- H2O [cytosol] + ATP [cytosol] + prostaglandin E1(1-) [cytosol] → ADP [cytosol] + H+ [cytosol] + phosphate [cytosol] + prostaglandin E1(1-) [extracellular space]. prostaglandine E1 transport (ATP-dependent), encoded by ABCC4. PMID 11447229, 12637526, 12835412.
- Bicarbonate [cytosol] + prostaglandin E1(1-) [extracellular space] + glutathionyl-leuc4 [cytosol] → Bicarbonate [extracellular space] + prostaglandin E1(1-) [cytosol] + glutathionyl-leuc4 [extracellular space]. Resistance-Nodulation-Cell Division (RND) TCDB:2.A.60.1.5, encoded by SLCO1B1. PMID 11076396, 14579113. Closed in the default model.
- prostaglandin E1(1-) [extracellular space] ⇌ prostaglandin E1(1-) [cytosol]. Organic anion transporter 5 Utilized transport, encoded by SLC22A10. PMID 11023036, 12739169, 12856180, 12883891, 1554704, 18021224, 4553030, 793184, 8725559, 8781017.
- Bicarbonate [cytosol] + prostaglandin E1(1-) [extracellular space] + S-glutathionyl-2-4-dinitrobenzene [cytosol] → Bicarbonate [extracellular space] + prostaglandin E1(1-) [cytosol] + S-glutathionyl-2-4-dinitrobenzene [extracellular space]. Resistance-Nodulation-Cell Division (RND) TCDB:2.A.60.1.5, encoded by SLCO1B1. PMID 11076396, 14579113. Closed in the default model.
- Bicarbonate [cytosol] + prostaglandin E1(1-) [extracellular space] + S-glutathionyl-ethacrynic-acid [cytosol] → Bicarbonate [extracellular space] + prostaglandin E1(1-) [cytosol] + S-glutathionyl-ethacrynic-acid [extracellular space]. Resistance-Nodulation-Cell Division (RND) TCDB:2.A.60.1.5, encoded by SLCO1B1. PMID 11076396, 14579113. Closed in the default model.
- prostaglandin D2(1-) [extracellular space] ⇌ prostaglandin D2(1-) [cytosol]. Organic anion transporter 5 Utilized transport, encoded by SLC22A10. PMID 11023036, 12739169, 12856180, 12883891, 1554704, 18021224, 4553030, 793184, 8725559, 8781017.
- leukotriene F4 [extracellular space] ⇌ leukotriene F4 [cytosol]. leukotriene F4 transport, encoded by SLC22A10.
- leukotriene B4(1-) [extracellular space] ⇌ leukotriene B4(1-) [cytosol]. leukotriene B4 transport, encoded by SLC22A10.
- leukotriene A4(1-) [extracellular space] ⇌ leukotriene A4(1-) [cytosol]. leukotriene A4 transport (EC 1.1.1.27), encoded by SLC22A10. PMID 15987839, 9927705.
- Leukotriene D4 [extracellular space] ⇌ Leukotriene D4 [cytosol]. leukotriene D4 transport, no gene assigned. PMID 10358072, 12507753, 9334206.
- 2 Sodium [extracellular space] + sulfate [extracellular space] ⇌ 2 Sodium [cytosol] + sulfate [cytosol]. sulfate transport via sodium symport, encoded by SLC13A4. PMID 10535998, 15607730.
- H2O [cytosol] + ATP [cytosol] + sulfate [cytosol] → ADP [cytosol] + H+ [cytosol] + phosphate [cytosol] + sulfate [extracellular space]. Active transport, no gene assigned. PMID 15297262.
- oxalate(2-) [cytosol] + 2 sulfate [extracellular space] → oxalate(2-) [extracellular space] + 2 sulfate [cytosol]. sulfate transport via oxalate countertransport (2:1), encoded by (SLC26A6) or (SLC26A6) or (SLC26A6). PMID 12759755.
- Bicarbonate [cytosol] + sulfate [extracellular space] → Bicarbonate [extracellular space] + sulfate [cytosol]. Zinc (Zn2+)-Iron (Fe2+) Permease (ZIP), TCDB:2.A.53.2.2, encoded by SLC26A1. PMID 12759755.
- H2O [cytosol] + ATP [cytosol] + taurocholate [cytosol] → ADP [cytosol] + H+ [cytosol] + phosphate [cytosol] + taurocholate [extracellular space]. ABC bile acid transporter, encoded by ABCC3 or ABCB11 or ABCC3 or ABCC3 or ABCC11. PMID 9738950, 9806540, 9813153. for bile acid secretion into bile NJ
- 2 Sodium [extracellular space] + taurocholate [extracellular space] → 2 Sodium [cytosol] + taurocholate [cytosol]. taurocholate transport via sodium cotransport, encoded by (SLC10A1) or (SLC10A2). PMID 12851823, 7592981, 8132774, 9109432. electrogenic uptake NJ
- taurocholate [extracellular space] ⇌ taurocholate [cytosol]. bile acid intracellular transport, no gene assigned. unknown mechanism, however bile acids need to be secreted out of the cell NJ
- Sodium [extracellular space] + taurocholate [extracellular space] → Sodium [cytosol] + taurocholate [cytosol]. Na(+)/bile acid cotransporter Active transport, encoded by SLC10A1. PMID 6469982.
- Sodium [extracellular space] + Chloride [extracellular space] → Sodium [cytosol] + Chloride [cytosol]. Na+-Cl- cotransport, encoded by SLC12A3. PMID 12739168, 8528245, 8670281, 8812482.
- Sodium [extracellular space] + Chloride [extracellular space] + Taurine [extracellular space] → Sodium [cytosol] + Chloride [cytosol] + Taurine [cytosol]. Neurotransmitter:Sodium Symporter (NSS) TCDB:2.A.22.3.3, encoded by SLC6A6. PMID 12719981.
- 2 Sodium [extracellular space] + Taurine [extracellular space] ⇌ 2 Sodium [cytosol] + Taurine [cytosol]. taurine transport (sodium symport) (2:1), encoded by SLC6A6. PMID 12719981.
- Taurine [cytosol] → Taurine [extracellular space]. exit of taurine from the enterocytes, no gene assigned. PMID 14992263. taurine is an osmolyte that aids in osmoregulation. Reactive oxygen species (ROS) and eicosanoids activate tyrosine-kinase cascade, resulting in activation of volume sensitive taurine channel. Further ROS causes membrane permeabilization that results in taruine loss.
- 2 Sodium [extracellular space] + Chloride [extracellular space] + Taurine [extracellular space] → 2 Sodium [cytosol] + Chloride [cytosol] + Taurine [cytosol]. transport of taurine into the intestinal cells by beta transport system, encoded by SLC6A6. PMID 19074966, 2206910, 1324004, 16956961, 15166008, 18195088. beta transporter system requires chloride ions for optimal uptake of amino acids into the cells. Expressed on both apical and basolateral membranes of renal cells. Transports taurine and beta alanine. (PMID: 18195088)
- H+ [extracellular space] + Taurine [extracellular space] → H+ [cytosol] + Taurine [cytosol]. transport of taurine into the intestinal cells by PAT1, encoded by SLC36A1. PMID 19074966, 18195088, 18400692, 15345686, 17123464. PAT2 is strongly expressed in heart and lung and more weakly in kidney and muscle (PMID:18400692). PAT2 doest not strongly discriminate between L and D isomers (PMID: 18400692). PAT1 proton-amino acid co-transporter with 1:1 stoichiometry, does not discriminate between L and D isomers, located on the apical membrane of kidney and intestine (PMID: 18400692, PMID: 18195088).
- 2 Sodium [extracellular space] + beta-alanine [extracellular space] + Chloride [extracellular space] → 2 Sodium [cytosol] + beta-alanine [cytosol] + Chloride [cytosol]. transport of beta alanine into the intestinal cells by beta transport system, encoded by SLC6A6. PMID 19074966, 2206910, 1324004, 16956961, 15166008, 18195088. beta transporter system requires chloride ions for optimal uptake of amino acids into the cells. Expressed on both apical and basolateral membranes of renal cells. Transports taurine and beta alanine. (PMID: 18195088)
- H2O [cytosol] + ATP [cytosol] + beta-alanine [cytosol] → ADP [cytosol] + H+ [cytosol] + phosphate [cytosol] + beta-alanine [extracellular space]. B-alanine secretion via secretory vesicle (ATP driven), encoded by SLC32A1. PMID 12750892, 15383652. SAB This reaction represents the ATP driven secretion of glu from the cell.  It leaves out the vesicle because a compartment is not available for that. ATP demand is not known for sure stoichiometrically, but 1:1 H coupling ratio is assumed, which could translate to 3 b-ala/ATP.
- beta-alanine [cytosol] ⇌ beta-alanine [extracellular space]. Amino acid transporter ATB0+ Facilitated diffusion, no gene assigned. PMID 10721894, 11787643, 12269802, 12504794, 16955229, 17401668, 18599538, 3132542, 487087, 551321, 6418146, 7731061, 8010975, 8382624, 8654117, 8899554, 911815, 917262.
- H+ [extracellular space] + beta-alanine [extracellular space] → H+ [cytosol] + beta-alanine [cytosol]. transport of beta alanine by PAT1 in renal and intestinal cells, encoded by SLC36A1. PMID 17123464, 18400692, 15345686, 18195088. PAT1 proton-amino acid co-transporter with 1:1 stoichiometry, does not discriminate between L and D isomers, located on the apical membrane of kidney and intestine (PMID: 18400692, PMID: 18195088).
- acetoacetate [cytosol] + Formate [extracellular space] ⇌ acetoacetate [extracellular space] + Formate [cytosol]. Major Facilitator(MFS) TCDB:2.A.1.13.1, encoded by SLC16A1. PMID 12739169.
- H+ [extracellular space] + acetoacetate [extracellular space] ⇌ H+ [cytosol] + acetoacetate [cytosol]. acetoacetate transport via proton symport, encoded by (SLC16A1) or (SLC16A7). PMID 10510291, 11101640, 12739169, 7835905, 8476015, 9425115, 9508842, 9649795, 9786900, 9824713. originally named AACTP NCD
- acetoacetate [cytosol] + pyruvate [extracellular space] ⇌ pyruvate [cytosol] + acetoacetate [extracellular space]. Major Facilitator(MFS) TCDB:2.A.1.13.1, encoded by SLC16A1. PMID 12739169.
- acetoacetate [cytosol] + acetate [extracellular space] ⇌ acetoacetate [extracellular space] + acetate [cytosol]. Major Facilitator(MFS) TCDB:2.A.1.13.1, encoded by SLC16A1. PMID 12739169.
- H+ [extracellular space] + acetate [extracellular space] ⇌ H+ [cytosol] + acetate [cytosol]. acetate reversible transport via proton symport, no gene assigned. PMID 9651205.
- 2-Hydroxybutyrate [cytosol] + acetate [extracellular space] ⇌ 2-Hydroxybutyrate [extracellular space] + acetate [cytosol]. Major Facilitator(MFS) TCDB:2.A.1.13.1, encoded by SLC16A1. PMID 12739169.
- 2-Hydroxybutyrate [extracellular space] + H+ [extracellular space] ⇌ H+ [cytosol] + 2-Hydroxybutyrate [cytosol]. 2-hydroxybutyrate cotransport with proton, encoded by (SLC16A3) or (SLC16A7) or (SLC16A1). PMID 10510291, 11101640, 12739169, 7835905, 8476015, 9425115, 9508842, 9649795, 9786900, 9824713.
- 2-Hydroxybutyrate [extracellular space] + acetoacetate [cytosol] ⇌ 2-Hydroxybutyrate [cytosol] + acetoacetate [extracellular space]. Major Facilitator(MFS) TCDB:2.A.1.13.1, encoded by SLC16A1. PMID 12739169.
- 2-Hydroxybutyrate [cytosol] + pyruvate [extracellular space] ⇌ pyruvate [cytosol] + 2-Hydroxybutyrate [extracellular space]. Major Facilitator(MFS) TCDB:2.A.1.13.1, encoded by SLC16A1. PMID 12739169.
- 2-Hydroxybutyrate [cytosol] + Formate [extracellular space] ⇌ 2-Hydroxybutyrate [extracellular space] + Formate [cytosol]. Major Facilitator(MFS) TCDB:2.A.1.13.1, encoded by SLC16A1. PMID 12739169.
- 2-Hydroxybutyrate [cytosol] + propionate [extracellular space] ⇌ 2-Hydroxybutyrate [extracellular space] + propionate [cytosol]. Major Facilitator(MFS) TCDB:2.A.1.13.1, encoded by SLC16A1. PMID 12739169.
- 2-Hydroxybutyrate [cytosol] + (S)-lactate [extracellular space] ⇌ 2-Hydroxybutyrate [extracellular space] + (S)-lactate [cytosol]. Major Facilitator(MFS) TCDB:2.A.1.13.1, encoded by SLC16A1. PMID 12739169.
- 2-Hydroxybutyrate [cytosol] + butyrate [extracellular space] ⇌ 2-Hydroxybutyrate [extracellular space] + butyrate [cytosol]. Major Facilitator(MFS) TCDB:2.A.1.13.1, encoded by SLC16A1. PMID 12739169.
- 2-Hydroxybutyrate [cytosol] + all-trans-retinoate [extracellular space] ⇌ 2-Hydroxybutyrate [extracellular space] + all-trans-retinoate [cytosol]. Major Facilitator(MFS) TCDB:2.A.1.13.1, encoded by SLC16A1. PMID 12739169.
- 2-Hydroxybutyrate [cytosol] + 2-Oxoglutarate [extracellular space] ⇌ 2-Oxoglutarate [cytosol] + 2-Hydroxybutyrate [extracellular space]. Major Facilitator(MFS) TCDB:2.A.1.13.1, encoded by SLC16A1. PMID 12739169.
- 2-Hydroxybutyrate [cytosol] + (R)-3-hydroxybutyrate [extracellular space] ⇌ 2-Hydroxybutyrate [extracellular space] + (R)-3-hydroxybutyrate [cytosol]. Major Facilitator(MFS) TCDB:2.A.1.13.1, encoded by SLC16A1. PMID 12739169.
- H+ [extracellular space] + (R)-3-hydroxybutyrate [extracellular space] ⇌ H+ [cytosol] + (R)-3-hydroxybutyrate [cytosol]. (R)-3-Hydroxybutanoate transport via H+ symport, no gene assigned. PMID 1408469, 16380372.
- (R)-3-hydroxybutyrate [cytosol] + pyruvate [extracellular space] ⇌ pyruvate [cytosol] + (R)-3-hydroxybutyrate [extracellular space]. Major Facilitator(MFS) TCDB:2.A.1.13.1, encoded by SLC16A1. PMID 12739169.
- 2-Oxoglutarate [extracellular space] + (R)-3-hydroxybutyrate [cytosol] ⇌ 2-Oxoglutarate [cytosol] + (R)-3-hydroxybutyrate [extracellular space]. Major Facilitator(MFS) TCDB:2.A.1.13.1, encoded by SLC16A1. PMID 12739169.
- 3 Sodium [extracellular space] + 2-Oxoglutarate [extracellular space] ⇌ 2-Oxoglutarate [cytosol] + 3 Sodium [cytosol]. AKG transport via sodium symport, encoded by (SLC13A3) or (SLC13A3). PMID 10099705, 10794676.
- 2-Oxoglutarate [cytosol] + pyruvate [extracellular space] ⇌ pyruvate [cytosol] + 2-Oxoglutarate [extracellular space]. Major Facilitator(MFS) TCDB:2.A.1.13.1, encoded by SLC16A1. PMID 12739169.
- Sodium [extracellular space] + 2-Oxoglutarate [extracellular space] → 2-Oxoglutarate [cytosol] + Sodium [cytosol]. TCDB:2.A.29.2.4 TCDB:2.A.29.16.1, encoded by SLC25A19 or SLC25A21. PMID 11287335, 11327718.
- acetate [cytosol] + 2-Oxoglutarate [extracellular space] ⇌ 2-Oxoglutarate [cytosol] + acetate [extracellular space]. Major Facilitator(MFS) TCDB:2.A.1.13.1, encoded by SLC16A1. PMID 12739169.
- Sodium [extracellular space] + acetate [extracellular space] → Sodium [cytosol] + acetate [cytosol]. Active transport, no gene assigned. PMID 12107270, 12739169, 12829793, 17245649, 18375207, 8476015, 8557697, 9786900.
- acetate [cytosol] + pyruvate [extracellular space] ⇌ pyruvate [cytosol] + acetate [extracellular space]. Major Facilitator(MFS) TCDB:2.A.1.13.1, encoded by SLC16A1. PMID 12739169.
- acetate [extracellular space] + Formate [cytosol] ⇌ acetate [cytosol] + Formate [extracellular space]. Major Facilitator(MFS) TCDB:2.A.1.13.1, encoded by SLC16A1. PMID 12739169.
- propionate [cytosol] + acetate [extracellular space] ⇌ acetate [cytosol] + propionate [extracellular space]. Major Facilitator(MFS) TCDB:2.A.1.13.1, encoded by SLC16A1. PMID 12739169.
- acetate [extracellular space] + (S)-lactate [cytosol] ⇌ acetate [cytosol] + (S)-lactate [extracellular space]. Major Facilitator(MFS) TCDB:2.A.1.13.1, encoded by SLC16A1. PMID 12739169.
- acetate [extracellular space] + butyrate [cytosol] ⇌ acetate [cytosol] + butyrate [extracellular space]. Major Facilitator(MFS) TCDB:2.A.1.13.1, encoded by SLC16A1. PMID 12739169.
- acetate [extracellular space] + all-trans-retinoate [cytosol] ⇌ acetate [cytosol] + all-trans-retinoate [extracellular space]. Major Facilitator(MFS) TCDB:2.A.1.13.1, encoded by SLC16A1. PMID 12739169.
- acetate [extracellular space] + (R)-3-hydroxybutyrate [cytosol] ⇌ acetate [cytosol] + (R)-3-hydroxybutyrate [extracellular space]. Major Facilitator(MFS) TCDB:2.A.1.13.1, encoded by SLC16A1. PMID 12739169.
- (R)-3-hydroxybutyrate [cytosol] + Formate [extracellular space] ⇌ (R)-3-hydroxybutyrate [extracellular space] + Formate [cytosol]. Major Facilitator(MFS) TCDB:2.A.1.13.1, encoded by SLC16A1. PMID 12739169.
- (R)-3-hydroxybutyrate [cytosol] + propionate [extracellular space] ⇌ propionate [cytosol] + (R)-3-hydroxybutyrate [extracellular space]. Major Facilitator(MFS) TCDB:2.A.1.13.1, encoded by SLC16A1. PMID 12739169.
- acetoacetate [extracellular space] + (R)-3-hydroxybutyrate [cytosol] ⇌ acetoacetate [cytosol] + (R)-3-hydroxybutyrate [extracellular space]. Major Facilitator(MFS) TCDB:2.A.1.13.1, encoded by SLC16A1. PMID 12739169.
- acetoacetate [cytosol] + propionate [extracellular space] ⇌ acetoacetate [extracellular space] + propionate [cytosol]. Major Facilitator(MFS) TCDB:2.A.1.13.1, encoded by SLC16A1. PMID 12739169.
- acetoacetate [cytosol] + (S)-lactate [extracellular space] ⇌ acetoacetate [extracellular space] + (S)-lactate [cytosol]. Major Facilitator(MFS) TCDB:2.A.1.13.1, encoded by SLC16A1. PMID 12739169.
- acetoacetate [cytosol] + all-trans-retinoate [extracellular space] ⇌ acetoacetate [extracellular space] + all-trans-retinoate [cytosol]. Major Facilitator(MFS) TCDB:2.A.1.13.1, encoded by SLC16A1. PMID 12739169.
- acetoacetate [cytosol] + 2-Oxoglutarate [extracellular space] ⇌ 2-Oxoglutarate [cytosol] + acetoacetate [extracellular space]. Major Facilitator(MFS) TCDB:2.A.1.13.1, encoded by SLC16A1. PMID 12739169.
- acetoacetate [extracellular space] + butyrate [cytosol] ⇌ acetoacetate [cytosol] + butyrate [extracellular space]. Major Facilitator(MFS) TCDB:2.A.1.13.1, encoded by SLC16A1. PMID 12739169.
- H+ [extracellular space] + butyrate [extracellular space] ⇌ H+ [cytosol] + butyrate [cytosol]. Butyrate transport via proton symport, reversible, encoded by SLC16A1. PMID 10510291, 11827462, 12739169, 7835905, 8476015, 9508842, 9649795, 9824713.
- butyrate [cytosol] + pyruvate [extracellular space] ⇌ pyruvate [cytosol] + butyrate [extracellular space]. Major Facilitator(MFS) TCDB:2.A.1.13.1, encoded by SLC16A1. PMID 12739169.
- 2-Oxoglutarate [extracellular space] + butyrate [cytosol] ⇌ 2-Oxoglutarate [cytosol] + butyrate [extracellular space]. Major Facilitator(MFS) TCDB:2.A.1.13.1, encoded by SLC16A1. PMID 12739169.
- 2-Oxoglutarate [extracellular space] + Formate [cytosol] ⇌ 2-Oxoglutarate [cytosol] + Formate [extracellular space]. Major Facilitator(MFS) TCDB:2.A.1.13.1, encoded by SLC16A1. PMID 12739169.
- propionate [cytosol] + 2-Oxoglutarate [extracellular space] ⇌ 2-Oxoglutarate [cytosol] + propionate [extracellular space]. Major Facilitator(MFS) TCDB:2.A.1.13.1, encoded by SLC16A1. PMID 12739169.
- 2-Oxoglutarate [extracellular space] + (S)-lactate [cytosol] ⇌ 2-Oxoglutarate [cytosol] + (S)-lactate [extracellular space]. Major Facilitator(MFS) TCDB:2.A.1.13.1, encoded by SLC16A1. PMID 12739169.
- 2-Oxoglutarate [extracellular space] + all-trans-retinoate [cytosol] ⇌ 2-Oxoglutarate [cytosol] + all-trans-retinoate [extracellular space]. Major Facilitator(MFS) TCDB:2.A.1.13.1, encoded by SLC16A1. PMID 12739169.
- all-trans-retinoate [cytosol] ⇌ all-trans-retinoate [extracellular space]. retinoic acid transport, no gene assigned. PMID 8630327.
- pyruvate [extracellular space] + all-trans-retinoate [cytosol] ⇌ pyruvate [cytosol] + all-trans-retinoate [extracellular space]. Major Facilitator(MFS) TCDB:2.A.1.13.1, encoded by SLC16A1. PMID 12739169.
- H+ [extracellular space] + pyruvate [extracellular space] ⇌ H+ [cytosol] + pyruvate [cytosol]. pyruvate reversible transport via proton symport, encoded by (SLC16A3) or (SLC16A7) or (SLC16A1). PMID 10510291, 11101640, 12739169, 7835905, 8476015, 9425115, 9508842, 9649795, 9786900, 9824713.
- Formate [cytosol] + pyruvate [extracellular space] ⇌ pyruvate [cytosol] + Formate [extracellular space]. Major Facilitator(MFS) TCDB:2.A.1.13.1, encoded by SLC16A1. PMID 12739169.
- propionate [cytosol] + Formate [extracellular space] ⇌ Formate [cytosol] + propionate [extracellular space]. Major Facilitator(MFS) TCDB:2.A.1.13.1, encoded by SLC16A1. PMID 12739169.
- Formate [extracellular space] + (S)-lactate [cytosol] ⇌ Formate [cytosol] + (S)-lactate [extracellular space]. Major Facilitator(MFS) TCDB:2.A.1.13.1, encoded by SLC16A1. PMID 12739169.
- butyrate [cytosol] + Formate [extracellular space] ⇌ butyrate [extracellular space] + Formate [cytosol]. Major Facilitator(MFS) TCDB:2.A.1.13.1, encoded by SLC16A1. PMID 12739169.
- butyrate [cytosol] + propionate [extracellular space] ⇌ propionate [cytosol] + butyrate [extracellular space]. Major Facilitator(MFS) TCDB:2.A.1.13.1, encoded by SLC16A1. PMID 12739169.
- butyrate [cytosol] + (S)-lactate [extracellular space] ⇌ butyrate [extracellular space] + (S)-lactate [cytosol]. Major Facilitator(MFS) TCDB:2.A.1.13.1, encoded by SLC16A1. PMID 12739169.
- butyrate [extracellular space] + all-trans-retinoate [cytosol] ⇌ butyrate [cytosol] + all-trans-retinoate [extracellular space]. Major Facilitator(MFS) TCDB:2.A.1.13.1, encoded by SLC16A1. PMID 12739169.
- (R)-3-hydroxybutyrate [cytosol] + butyrate [extracellular space] ⇌ (R)-3-hydroxybutyrate [extracellular space] + butyrate [cytosol]. Major Facilitator(MFS) TCDB:2.A.1.13.1, encoded by SLC16A1. PMID 12739169.
- (R)-3-hydroxybutyrate [cytosol] + (S)-lactate [extracellular space] ⇌ (R)-3-hydroxybutyrate [extracellular space] + (S)-lactate [cytosol]. Major Facilitator(MFS) TCDB:2.A.1.13.1, encoded by SLC16A1. PMID 12739169.
- (R)-3-hydroxybutyrate [cytosol] + all-trans-retinoate [extracellular space] ⇌ (R)-3-hydroxybutyrate [extracellular space] + all-trans-retinoate [cytosol]. Major Facilitator(MFS) TCDB:2.A.1.13.1, encoded by SLC16A1. PMID 12739169.
- Formate [extracellular space] + all-trans-retinoate [cytosol] ⇌ Formate [cytosol] + all-trans-retinoate [extracellular space]. Major Facilitator(MFS) TCDB:2.A.1.13.1, encoded by SLC16A1. PMID 12739169.
- propionate [extracellular space] + all-trans-retinoate [cytosol] ⇌ propionate [cytosol] + all-trans-retinoate [extracellular space]. Major Facilitator(MFS) TCDB:2.A.1.13.1, encoded by SLC16A1. PMID 12739169.
- propionate [cytosol] + pyruvate [extracellular space] ⇌ pyruvate [cytosol] + propionate [extracellular space]. Major Facilitator(MFS) TCDB:2.A.1.13.1, encoded by SLC16A1. PMID 12739169.
- propionate [extracellular space] → propionate [cytosol]. Propionate transport, diffusion, no gene assigned. PMID 8135845.
- propionate [extracellular space] + (S)-lactate [cytosol] ⇌ propionate [cytosol] + (S)-lactate [extracellular space]. Major Facilitator(MFS) TCDB:2.A.1.13.1, encoded by SLC16A1. PMID 12739169.
- H+ [extracellular space] + (S)-lactate [extracellular space] ⇌ H+ [cytosol] + (S)-lactate [cytosol]. L-lactate reversible transport via proton symport, encoded by (SLC16A7) or (SLC16A8) or (SLC16A1) or (SLC16A3) or (BSG). PMID 10493836, 10510291, 11101640, 11827462, 12739169, 7835905, 8476015, 9425115, 9508842, 9649795, 9786900, 9824713.
- Sodium [extracellular space] + (S)-lactate [extracellular space] ⇌ Sodium [cytosol] + (S)-lactate [cytosol]. L-lactate reversible transport via sodium symport, encoded by SLC5A8. PMID 8476015, 9425115.
- pyruvate [extracellular space] + (S)-lactate [cytosol] ⇌ pyruvate [cytosol] + (S)-lactate [extracellular space]. Major Facilitator(MFS) TCDB:2.A.1.13.1, encoded by SLC16A1. PMID 12739169.
- (S)-lactate [extracellular space] + all-trans-retinoate [cytosol] ⇌ all-trans-retinoate [extracellular space] + (S)-lactate [cytosol]. Major Facilitator(MFS) TCDB:2.A.1.13.1, encoded by SLC16A1. PMID 12739169.
- taurochenodeoxycholate [extracellular space] ⇌ taurochenodeoxycholate [cytosol]. bile acid intracellular transport, no gene assigned. unknown mechanism, however bile acids need to be secreted out of the cell NJ
- H2O [cytosol] + ATP [cytosol] + taurochenodeoxycholate [cytosol] → ADP [cytosol] + H+ [cytosol] + phosphate [cytosol] + taurochenodeoxycholate [extracellular space]. ATP-binding Cassette (ABC) TCDB:3.A.1.201.2, encoded by ABCB11. PMID 15297262, 17416343.
- 2 Sodium [extracellular space] + taurochenodeoxycholate [extracellular space] → 2 Sodium [cytosol] + taurochenodeoxycholate [cytosol]. Glycoside-Pentoside-Hexuronide (GPH):Cation Symporter TCDB:2.A.28.1.1, encoded by SLC10A1. PMID 11076396, 11819755, 17404808, 6384004.
- Bicarbonate [cytosol] + 3beta-hydroxyandrost-5-en-17-one 3-sulfate(1-) [extracellular space] + glutathionyl-leuc4 [cytosol] → Bicarbonate [extracellular space] + 3beta-hydroxyandrost-5-en-17-one 3-sulfate(1-) [cytosol] + glutathionyl-leuc4 [extracellular space]. Resistance-Nodulation-Cell Division (RND) TCDB:2.A.60.1.5, encoded by SLCO1B1. PMID 11076396, 14579113. Closed in the default model.
- Bicarbonate [cytosol] + bis(beta-glucosyluronate)bilirubin [extracellular space] + glutathionyl-leuc4 [cytosol] → Bicarbonate [extracellular space] + bis(beta-glucosyluronate)bilirubin [cytosol] + glutathionyl-leuc4 [extracellular space]. Resistance-Nodulation-Cell Division (RND) TCDB:2.A.60.1.5, encoded by SLCO1B1. PMID 11076396, 14579113. Closed in the default model.
- Bicarbonate [cytosol] + Leukotriene D4 [extracellular space] + glutathionyl-leuc4 [cytosol] → Bicarbonate [extracellular space] + Leukotriene D4 [cytosol] + glutathionyl-leuc4 [extracellular space]. Resistance-Nodulation-Cell Division (RND) TCDB:2.A.60.1.5, encoded by SLCO1B1. PMID 11076396, 14579113. Closed in the default model.
- Bicarbonate [cytosol] + glutathionyl-leuc4 [cytosol] + 20-hydroxy-arachidonate [extracellular space] → Bicarbonate [extracellular space] + glutathionyl-leuc4 [extracellular space] + 20-hydroxy-arachidonate [cytosol]. Resistance-Nodulation-Cell Division (RND) TCDB:2.A.60.1.5, encoded by SLCO1B1. PMID 11076396, 14579113. Closed in the default model.
- Bicarbonate [cytosol] + glutathionyl-leuc4 [cytosol] + thromboxane-b2 [extracellular space] → Bicarbonate [extracellular space] + glutathionyl-leuc4 [extracellular space] + thromboxane-b2 [cytosol]. Resistance-Nodulation-Cell Division (RND) TCDB:2.A.60.1.5, encoded by SLCO1B1. PMID 11076396, 14579113. Closed in the default model.
- Bicarbonate [cytosol] + leukotriene A4(1-) [extracellular space] + glutathionyl-leuc4 [cytosol] → Bicarbonate [extracellular space] + leukotriene A4(1-) [cytosol] + glutathionyl-leuc4 [extracellular space]. Resistance-Nodulation-Cell Division (RND) TCDB:2.A.60.1.5, encoded by SLCO1B1. PMID 11076396, 14579113. Closed in the default model.
- Bicarbonate [cytosol] + leukotriene B4(1-) [extracellular space] + glutathionyl-leuc4 [cytosol] → Bicarbonate [extracellular space] + leukotriene B4(1-) [cytosol] + glutathionyl-leuc4 [extracellular space]. Resistance-Nodulation-Cell Division (RND) TCDB:2.A.60.1.5, encoded by SLCO1B1. PMID 11076396, 14579113. Closed in the default model.
- Bicarbonate [cytosol] + leukotriene E4(1-) [extracellular space] + glutathionyl-leuc4 [cytosol] → Bicarbonate [extracellular space] + leukotriene E4(1-) [cytosol] + glutathionyl-leuc4 [extracellular space]. Resistance-Nodulation-Cell Division (RND) TCDB:2.A.60.1.5, encoded by SLCO1B1. PMID 11076396, 14579113. Closed in the default model.
- leukotriene E4(1-) [extracellular space] ⇌ leukotriene E4(1-) [cytosol]. leukotriene E4 transport, encoded by SLC22A10.
- Bicarbonate [cytosol] + leukotriene F4 [extracellular space] + glutathionyl-leuc4 [cytosol] → Bicarbonate [extracellular space] + leukotriene F4 [cytosol] + glutathionyl-leuc4 [extracellular space]. Resistance-Nodulation-Cell Division (RND) TCDB:2.A.60.1.5, encoded by SLCO1B1. PMID 11076396, 14579113. Closed in the default model.
- Bicarbonate [cytosol] + mono(glucosyluronic acid)bilirubin(2-) [extracellular space] + glutathionyl-leuc4 [cytosol] → Bicarbonate [extracellular space] + mono(glucosyluronic acid)bilirubin(2-) [cytosol] + glutathionyl-leuc4 [extracellular space]. Resistance-Nodulation-Cell Division (RND) TCDB:2.A.60.1.5, encoded by SLCO1B1. PMID 11076396, 14579113. Closed in the default model.
- Bicarbonate [cytosol] + glutathionyl-leuc4 [cytosol] + prostaglandin A1(1-) [extracellular space] → Bicarbonate [extracellular space] + glutathionyl-leuc4 [extracellular space] + prostaglandin A1(1-) [cytosol]. Resistance-Nodulation-Cell Division (RND) TCDB:2.A.60.1.5, encoded by SLCO1B1. PMID 11076396, 14579113. Closed in the default model.
- Bicarbonate [cytosol] + glutathionyl-leuc4 [cytosol] + prostaglandin-a2 [extracellular space] → Bicarbonate [extracellular space] + glutathionyl-leuc4 [extracellular space] + prostaglandin-a2 [cytosol]. Resistance-Nodulation-Cell Division (RND) TCDB:2.A.60.1.5, encoded by SLCO1B1. PMID 11076396, 14579113. Closed in the default model.
- Bicarbonate [cytosol] + glutathionyl-leuc4 [cytosol] + prostaglandin-b1 [extracellular space] → Bicarbonate [extracellular space] + glutathionyl-leuc4 [extracellular space] + prostaglandin-b1 [cytosol]. Resistance-Nodulation-Cell Division (RND) TCDB:2.A.60.1.5, encoded by SLCO1B1. PMID 11076396, 14579113. Closed in the default model.
- Bicarbonate [cytosol] + glutathionyl-leuc4 [cytosol] + prostaglandin-b2 [extracellular space] → Bicarbonate [extracellular space] + glutathionyl-leuc4 [extracellular space] + prostaglandin-b2 [cytosol]. Resistance-Nodulation-Cell Division (RND) TCDB:2.A.60.1.5, encoded by SLCO1B1. PMID 11076396, 14579113. Closed in the default model.
- Bicarbonate [cytosol] + glutathionyl-leuc4 [cytosol] + prostaglandin C1(1-) [extracellular space] → Bicarbonate [extracellular space] + glutathionyl-leuc4 [extracellular space] + prostaglandin C1(1-) [cytosol]. Resistance-Nodulation-Cell Division (RND) TCDB:2.A.60.1.5, encoded by SLCO1B1. PMID 11076396, 14579113. Closed in the default model.
- Bicarbonate [cytosol] + glutathionyl-leuc4 [cytosol] + prostaglandin-c2 [extracellular space] → Bicarbonate [extracellular space] + glutathionyl-leuc4 [extracellular space] + prostaglandin-c2 [cytosol]. Resistance-Nodulation-Cell Division (RND) TCDB:2.A.60.1.5, encoded by SLCO1B1. PMID 11076396, 14579113. Closed in the default model.
- Bicarbonate [cytosol] + glutathionyl-leuc4 [cytosol] + prostaglandin-d1 [extracellular space] → Bicarbonate [extracellular space] + glutathionyl-leuc4 [extracellular space] + prostaglandin-d1 [cytosol]. Resistance-Nodulation-Cell Division (RND) TCDB:2.A.60.1.5, encoded by SLCO1B1. PMID 11076396, 14579113. Closed in the default model.
- Bicarbonate [cytosol] + prostaglandin D2(1-) [extracellular space] + glutathionyl-leuc4 [cytosol] → Bicarbonate [extracellular space] + prostaglandin D2(1-) [cytosol] + glutathionyl-leuc4 [extracellular space]. Resistance-Nodulation-Cell Division (RND) TCDB:2.A.60.1.5, encoded by SLCO1B1. PMID 11076396, 14579113. Closed in the default model.
- Bicarbonate [cytosol] + glutathionyl-leuc4 [cytosol] + prostaglandin-d3 [extracellular space] → Bicarbonate [extracellular space] + glutathionyl-leuc4 [extracellular space] + prostaglandin-d3 [cytosol]. Resistance-Nodulation-Cell Division (RND) TCDB:2.A.60.1.5, encoded by SLCO1B1. PMID 11076396, 14579113. Closed in the default model.
- Bicarbonate [cytosol] + glutathionyl-leuc4 [cytosol] + prostaglandin-e3 [extracellular space] → Bicarbonate [extracellular space] + glutathionyl-leuc4 [extracellular space] + prostaglandin-e3 [cytosol]. Resistance-Nodulation-Cell Division (RND) TCDB:2.A.60.1.5, encoded by SLCO1B1. PMID 11076396, 14579113. Closed in the default model.
- Bicarbonate [cytosol] + glutathionyl-leuc4 [cytosol] + prostaglandin-f1alpha [extracellular space] → Bicarbonate [extracellular space] + glutathionyl-leuc4 [extracellular space] + prostaglandin-f1alpha [cytosol]. Resistance-Nodulation-Cell Division (RND) TCDB:2.A.60.1.5, encoded by SLCO1B1. PMID 11076396, 14579113. Closed in the default model.
- Bicarbonate [cytosol] + prostaglandin F2alpha(1-) [extracellular space] + glutathionyl-leuc4 [cytosol] → Bicarbonate [extracellular space] + prostaglandin F2alpha(1-) [cytosol] + glutathionyl-leuc4 [extracellular space]. Resistance-Nodulation-Cell Division (RND) TCDB:2.A.60.1.5, encoded by SLCO1B1. PMID 11076396, 14579113. Closed in the default model.
- Bicarbonate [cytosol] + glutathionyl-leuc4 [cytosol] + prostaglandin-f2beta [extracellular space] → Bicarbonate [extracellular space] + glutathionyl-leuc4 [extracellular space] + prostaglandin-f2beta [cytosol]. Resistance-Nodulation-Cell Division (RND) TCDB:2.A.60.1.5, encoded by SLCO1B1. PMID 11076396, 14579113. Closed in the default model.
- Bicarbonate [cytosol] + glutathionyl-leuc4 [cytosol] + prostaglandin-g2 [extracellular space] → Bicarbonate [extracellular space] + glutathionyl-leuc4 [extracellular space] + prostaglandin-g2 [cytosol]. Resistance-Nodulation-Cell Division (RND) TCDB:2.A.60.1.5, encoded by SLCO1B1. PMID 11076396, 14579113. Closed in the default model.
- Bicarbonate [cytosol] + prostaglandin H2(1-) [extracellular space] + glutathionyl-leuc4 [cytosol] → Bicarbonate [extracellular space] + prostaglandin H2(1-) [cytosol] + glutathionyl-leuc4 [extracellular space]. Resistance-Nodulation-Cell Division (RND) TCDB:2.A.60.1.5, encoded by SLCO1B1. PMID 11076396, 14579113. Closed in the default model.
- Bicarbonate [cytosol] + prostaglandin I2(1-) [extracellular space] + glutathionyl-leuc4 [cytosol] → Bicarbonate [extracellular space] + prostaglandin I2(1-) [cytosol] + glutathionyl-leuc4 [extracellular space]. Resistance-Nodulation-Cell Division (RND) TCDB:2.A.60.1.5, encoded by SLCO1B1. PMID 11076396, 14579113. Closed in the default model.
- Bicarbonate [cytosol] + estrone 3-sulfate(1-) [extracellular space] + S-glutathionyl-ethacrynic-acid [cytosol] → Bicarbonate [extracellular space] + estrone 3-sulfate(1-) [cytosol] + S-glutathionyl-ethacrynic-acid [extracellular space]. Resistance-Nodulation-Cell Division (RND) TCDB:2.A.60.1.5, encoded by SLCO1B1. PMID 11076396, 14579113. Closed in the default model.
- Bicarbonate [cytosol] + 3beta-hydroxyandrost-5-en-17-one 3-sulfate(1-) [extracellular space] + S-glutathionyl-ethacrynic-acid [cytosol] → Bicarbonate [extracellular space] + 3beta-hydroxyandrost-5-en-17-one 3-sulfate(1-) [cytosol] + S-glutathionyl-ethacrynic-acid [extracellular space]. Resistance-Nodulation-Cell Division (RND) TCDB:2.A.60.1.5, encoded by SLCO1B1. PMID 11076396, 14579113. Closed in the default model.
- Bicarbonate [cytosol] + bis(beta-glucosyluronate)bilirubin [extracellular space] + S-glutathionyl-ethacrynic-acid [cytosol] → Bicarbonate [extracellular space] + bis(beta-glucosyluronate)bilirubin [cytosol] + S-glutathionyl-ethacrynic-acid [extracellular space]. Resistance-Nodulation-Cell Division (RND) TCDB:2.A.60.1.5, encoded by SLCO1B1. PMID 11076396, 14579113. Closed in the default model.
- Bicarbonate [cytosol] + Leukotriene D4 [extracellular space] + S-glutathionyl-ethacrynic-acid [cytosol] → Bicarbonate [extracellular space] + Leukotriene D4 [cytosol] + S-glutathionyl-ethacrynic-acid [extracellular space]. Resistance-Nodulation-Cell Division (RND) TCDB:2.A.60.1.5, encoded by SLCO1B1. PMID 11076396, 14579113. Closed in the default model.
- Bicarbonate [cytosol] + S-glutathionyl-ethacrynic-acid [cytosol] + 20-hydroxy-arachidonate [extracellular space] → Bicarbonate [extracellular space] + S-glutathionyl-ethacrynic-acid [extracellular space] + 20-hydroxy-arachidonate [cytosol]. Resistance-Nodulation-Cell Division (RND) TCDB:2.A.60.1.5, encoded by SLCO1B1. PMID 11076396, 14579113. Closed in the default model.
- Bicarbonate [cytosol] + S-glutathionyl-ethacrynic-acid [cytosol] + thromboxane-b2 [extracellular space] → Bicarbonate [extracellular space] + S-glutathionyl-ethacrynic-acid [extracellular space] + thromboxane-b2 [cytosol]. Resistance-Nodulation-Cell Division (RND) TCDB:2.A.60.1.5, encoded by SLCO1B1. PMID 11076396, 14579113. Closed in the default model.
- Bicarbonate [cytosol] + leukotriene A4(1-) [extracellular space] + S-glutathionyl-ethacrynic-acid [cytosol] → Bicarbonate [extracellular space] + leukotriene A4(1-) [cytosol] + S-glutathionyl-ethacrynic-acid [extracellular space]. Resistance-Nodulation-Cell Division (RND) TCDB:2.A.60.1.5, encoded by SLCO1B1. PMID 11076396, 14579113. Closed in the default model.
- Bicarbonate [cytosol] + leukotriene B4(1-) [extracellular space] + S-glutathionyl-ethacrynic-acid [cytosol] → Bicarbonate [extracellular space] + leukotriene B4(1-) [cytosol] + S-glutathionyl-ethacrynic-acid [extracellular space]. Resistance-Nodulation-Cell Division (RND) TCDB:2.A.60.1.5, encoded by SLCO1B1. PMID 11076396, 14579113. Closed in the default model.
- Bicarbonate [cytosol] + leukotriene E4(1-) [extracellular space] + S-glutathionyl-ethacrynic-acid [cytosol] → Bicarbonate [extracellular space] + leukotriene E4(1-) [cytosol] + S-glutathionyl-ethacrynic-acid [extracellular space]. Resistance-Nodulation-Cell Division (RND) TCDB:2.A.60.1.5, encoded by SLCO1B1. PMID 11076396, 14579113. Closed in the default model.